galactitol degradation

Organisms with evidence: Escherichia coli K-12 substr. MG1655
Source: MetaCyc

Reactions in order:
1. an [HPr protein]-Nπ-phospho-L-histidine + galactitol [out] => galactitol 1-phosphate + an [HPr]-L-histidine (EC 2.7.1.200; TRANS-RXN-161)
   enzyme: transport of D-galactitol, gene not recorded
2. galactitol 1-phosphate + NAD+ <=> keto-D-tagatose 6-phosphate + NADH + H+ (EC 1.1.1.251; 1.1.1.251-RXN)
   enzyme: galactitol-1-phosphate 5-dehydrogenase [Escherichia coli], encoded by gatD (b2091); cofactors: Zn2+; located in cytosol
3. keto-D-tagatose 6-phosphate <=> D-tagatofuranose 6-phosphate (RXN-16992; spontaneous)
4. D-tagatofuranose 6-phosphate + ATP => H+ + D-tagatofuranose 1,6-bisphosphate + ADP (EC 2.7.1.144; TAGAKIN-RXN)
   enzyme: tagatose-6-phosphate kinase [Escherichia coli], encoded by pfkB (b1723); located in cytosol
   enzyme: 6-phosphotagatose kinase [Escherichia coli], encoded by pfkA (Z5460)
   enzyme: D-tagatose-6-phosphate kinase [Staphylococcus aureus], encoded by lacC (MW2119); cofactors: Mg2+; activated by K+, ammonium, Rb+, Cs+; inhibited by Na+, Li+
5. D-tagatofuranose 1,6-bisphosphate => glycerone phosphate + D-glyceraldehyde 3-phosphate (EC 4.1.2.40; TAGAALDOL-RXN)
   enzyme: tagatose-1,6-bisphosphate aldolase [Escherichia coli], encoded by gatY (b2096) + gatZ (b2095); located in cytosol
   enzyme: tagatose-1,6-bisphosphate aldolase [Escherichia coli], encoded by kbaY (b3137) + kbaZ (b3132); cofactors: Zn2+; located in cytosol
   enzyme: D-tagatose-1,6-diphosphate aldolase [Staphylococcus aureus], encoded by lacD (SA1994); inhibited by sodium tetrahydridoborate
   enzyme: D-tagatose-1,6-bisphosphate aldolase [Escherichia coli], encoded by kbaZ (Z4484) + kbaY (Z4491)

Genes (9): gatD, pfkB, pfkA, lacC, gatY, gatZ, kbaY, kbaZ, lacD

Identifier: GALACTITOLCAT-PWY
Synonyms: galactitol catabolism
Pathway class: Alditol Degradation
Part of: superpathway of hexitol degradation (bacteria)
Linked pathways: glycerone phosphate -> glycolysis I (from glucose 6-phosphate); D-glyceraldehyde 3-phosphate -> glycolysis I (from glucose 6-phosphate)
Expected taxonomic range: Pseudomonadota
Key reactions: galactitol-1-phosphate 5-dehydrogenase
References: PMID 1100608, 8955298

Summary:
Of the ten existing hexitols ( allitol, D-altritol, L-altritol, D-sorbitol, L-sorbitol, D-mannitol, L-mannitol, D-Iditol, L-iditol and galactitol) only three occur naturally - D-mannitol, D-sorbitol (also known as D-glucitol), and galactitol (owing to symmetry, D- and L-galactitol are identical). Each of these can be utilized by bacteria as a total source of carbon and energy.

All three naturally-occurring hexitols can be utilized by bacteria as a total source of carbon and energy. Each of these hexitols enters the cell via a specific phosphotransferase system, so the first intracellular species is the 6-phospho-derivative [PMID 1100608] (note that due to symmetry of D-mannitol and galactitol, their phosphorylation at either end produces the same molecule. When these molecules are phosphorylated at the 6 position by the PTS system, the resulting molecules are named D-mannitol 1-phosphate and galactitol 1-phosphate, respectively, by conventional nomenclature rules).

In all three cases this sugar alcohol phosphate becomes the substrate for a dehydrogenase that oxidizes its 2-alcohol group to a keto group. In the cases of D-mannitol and D-sorbitol, the resulting keto sugar phosphate is β-D-fructofuranose 6-phosphate, an intermediate of glycolysis, and hence it flows through the pathways of central metabolism to satisfy the cell's need for precursor metabolites, reducing power, and metabolic energy.

In the case of galactitol 1-phosphate, however, the product of the dehydrogenation is D-tagatofuranose 6-phosphate, which becomes the substrate of a kinase and subsequently an aldolase (in a pair of reactions that parallel those of glycolysis) before it is converted into intermediates ( D-glyceraldehyde 3-phosphate and glycerone phosphate) of glycolysis [PMID 8955298].
